A KEGG ortholog group

## Reactions catalysed
Allantoate + Orthophosphate <=> (S)-Ureidoglycine + Carbamoyl phosphate (R12703)

## Pathways
Purine metabolism (map00230)
Metabolic pathways (map01100)

## Functional classification
Enzymes > 2. Transferases > 2.1  Transferring one-carbon groups > 2.1.3  Carboxy- and carbamoyltransferases > 2.1.3.16  this ortholog

This ortholog is ureidoglycine carbamoyltransferase.
KEGG ortholog K24871
EC: 2.1.3.16

## Cross-references
COG: COG0540

## References
Barba M et al. Identifying reaction modules in metabolic pathways: bioinformatic deduction and experimental validation of a new putative route in purine catabolism. BMC Syst Biol 7:99 (2013) doi:10.1186/1752-0509-7-99
